Myoz2 (MGI:MGI:1913063)
GO-CAM causal activity model. Organism: Mus musculus.

Annotated activities:
- Myoz2 has actin binding; input Actn3 [PMID 11114196]
- Myoz2 has actin binding; input Actn2 [PMID 11114196]
Other statements:
- Myoz2 (located in Z disc) [PMID 15665106]
- Myoz2 (located in actin cytoskeleton) [PMID 11114196]